Pathway figure: A schematic diagram of the regulatory role of the cellular circadian CLOCK system in the metabolic pathway
Paper: The Effect of Circadian and Sleep Disruptions on Obesity Risk. Junghyun Noh. J Obes Metab Syndr. 2018 Jun;27(2):78-83. PMC6489456, F1
Automatic matches of the figure's words to Homo sapiens gene names (unchecked): PER1, CLOCK

Caption: A schematic diagram of the regulatory role of the cellular circadian CLOCK system in the metabolic pathway. CLOCK, circadian locomotor output cycles kaput; BMAL1, brain and muscle aryl hydrocarbon receptor nuclear translocator-like 1.
